Possible Homo sapiens genes, matched automatically to the figure's text: BAX, ATG5, ATG12

Caption: UA mediated modulation of apoptosis in CRC cells. UA inhibits the anti-apoptotic protein Bcl-2, promoting Bax-mediated cytochrome c release and caspase activation, leading to apoptosis. UA may also influence the ATG5–ATG12 pathway involved in autophagosome formation and autophagy regulation. : UA mediated stimulation, : UA mediated inhibition, ┴: inhibition. (Created in BioRender. Busselberg, D. (2025) https://BioRender.com/oatsiyd accessed on 8 November 2025)
Paper: Microbial Metabolite, Macro Impact: Urolithin A in the Nexus of Insulin Resistance and Colorectal Tumorigenesis. Vennila Joseph, et al. Nutrients. 2025 Dec;17(23). PMC12693830, F2
Pathway figure: UA mediated modulation of apoptosis in CRC cells
